Glutamate/aspartate transport ATP-binding protein gltL (gltL, PA1339)

Organism: Pseudomonas aeruginosa PAO1
Location: Cell inner membrane; Peripheral membrane protein (Potential)
General function: Involved in nucleotide binding
Specific function: Part of the binding-protein-dependent transport system for glutamate and aspartate. Probably responsible for energy coupling to the transport system

Reactions:
L-Glutamic acid + Adenosine triphosphate + Water + L-Glutamate => Adenosine diphosphate + Phosphate + Hydrogen ion + L-Glutamic acid + ADP
L-Aspartic acid + Adenosine triphosphate + Water => Adenosine diphosphate + Phosphate + Hydrogen ion + L-Aspartic acid + ADP

Metabolites:
Adenosine triphosphate; ADP; Hydrogen ion; L-Aspartic acid; L-Glutamate; Phosphate; Water

Gene Ontology:
Function: adenyl nucleotide binding; adenyl ribonucleotide binding; ATP binding; ATPase activity; binding; catalytic activity; hydrolase activity; hydrolase activity, acting on acid anhydrides; hydrolase activity, acting on acid anhydrides, in phosphorus-containing anhydrides; nucleoside binding; nucleoside-triphosphatase activity; nucleotide binding; purine nucleoside binding; pyrophosphatase activity